Text mining of the figure suggests these Homo sapiens genes: C3, FH, CD46, C4A, VTN, CD59, C7, C6, C5, CD55

Caption: Schematic representation of the classical complement pathway initiated by mAbs and its inhibitors. All three complement pathways (classical, lectin, and alternative) converge on the level of C3 and lead to complement-dependent cytotoxicity (CDC) of the target cell by the formation of the membrane-attack complex (MAC). The classical pathway is induced upon binding of C1q to an antibody-opsonized target cell. Opsonin, ficolins and the carbohydrate binding protein mannose binding lectin (MBL) are expressed on foreign targets and their recognition leads to the activation of the lectin pathway. The alternative pathway is activated by water in the steady-state in a process known as tick-over. Furthermore, it functions as a positive amplification loop of the classical pathway as it initially does not require C1, C2, and C4 but processes C3b covalently bound to the target cell to generate more deposited C3b. Cleavage products in fluid phase and deposited on the target cell membrane recruit effector cells resulting in complement-dependent cellular cytotoxicity. The complement cascade is tightly controlled by soluble and membrane-bound complement-regulatory proteins (CRPs in red). CRPs function relies on their ability to adhere to or remove cleavage products required for the initiation of the next step in the complement cascade. Additionally, CRPs have cofactor functions for negative regulators of the complement cascade, hence enhancing their inhibitory effect on the convertases.
Paper: Regulation of complement and modulation of its activity in monoclonal antibody therapy of cancer. Saskia Meyer, et al. MAbs. 2014 Sep-Oct;6(5):1133-1144. PMC4622586, F1
Pathway figure: The classical complement pathway initiated by mAbs and its inhibitors
